Pathway figure: Schematic description of TRAIL signaling cascade and interaction of lncRNA
Paper: Long non-coding RNA regulation of TRAIL in breast cancer: A tangle of non-coding threads. Zeeshan Javed, et al. Oncol Lett. 2020 Oct;20(4):37. PMC7412712, F2
Automatic matches of the figure's words to Homo sapiens gene names (unchecked): MAGI2-AS3, FADD, NEAT1, BID, HOXA-AS2, POU3F3, GAS5, BCL2, BIK, APAF1, H19
Automatic matches of the figure's words to Mus musculus gene names (unchecked): Fadd, Neat1, Bid, Has1, Has2, Hoxaas2, Pou3f3, Gas5, Bcl2, Bik, Apaf1, Fas, H19, Fasl

Caption: Schematic description of TRAIL signaling cascade and interaction of lncRNA. lncRNAs modulate the apoptotic pathway at different levels. A few lncRNAs promote apoptosis; for instance, MAGI2-AS3 enhances Fas ligand expression and APAF1-AS/GAS5 upregulates Bcl-2 expression. A few lncRNAs halt apoptosis and promote cell survival and growth; PANDA downregulates pro-apoptotic BIK protein, APAF-1 and Fas expression, and H19 downregulates BIK expression. NEAT-1 and HOXA-AS1/2 inhibit caspase 3 activity, while POU3F3 causes inhibition of caspase 9. HOXA-AS1/2 and TUG suppress activation of caspase 8. TRAIL, tumor necrosis factor-related apoptosis-inducing ligand; lncRNA, long non-coding RNA; BIK, Bcl2 interacting killer; APAF, apoptotic protease-activating factor-1; Fas, apoptosis antigen 1.
